Relations of Homo sapiens FAM86HP in Comparative Toxicogenomics Database, through Pathway Commons

FAM86HP is affected by 17beta-estradiol [PMID 31614463]; aristolochic acid A [PMID 33212167]; benzo[a]pyrene [PMID 27901495]; cisplatin [PMID 27392435]; sunitinib [PMID 31533062]; temozolomide [PMID 31758290]; tunicamycin [PMID 29453283].